4-(5-benzo(1,3)dioxol-5-yl-4-pyridin-2-yl-1H-imidazol-2-yl)benzamide (part 118 of 119)
Homo sapiens, Comparative Toxicogenomics Database, MeSH C459179

- [NOG protein co-treated with Vorinostat co-treated with dorsomorphin co-treated with 4-(5-benzo(1,3)dioxol-5-yl-4-pyridin-2-yl-1H-imidazol-2-yl)benzamide] results in increased expression of TAGLN2 mRNA (PMID 27188386)
- [NOG protein co-treated with Vorinostat co-treated with dorsomorphin co-treated with 4-(5-benzo(1,3)dioxol-5-yl-4-pyridin-2-yl-1H-imidazol-2-yl)benzamide] results in increased expression of TAGLN mRNA (PMID 27188386)
- [NOG protein co-treated with Vorinostat co-treated with dorsomorphin co-treated with 4-(5-benzo(1,3)dioxol-5-yl-4-pyridin-2-yl-1H-imidazol-2-yl)benzamide] results in increased expression of TAP1 mRNA (PMID 27188386)
- [NOG protein co-treated with Vorinostat co-treated with dorsomorphin co-treated with 4-(5-benzo(1,3)dioxol-5-yl-4-pyridin-2-yl-1H-imidazol-2-yl)benzamide] results in increased expression of TBX15 mRNA (PMID 27188386)
- [NOG protein co-treated with Vorinostat co-treated with dorsomorphin co-treated with 4-(5-benzo(1,3)dioxol-5-yl-4-pyridin-2-yl-1H-imidazol-2-yl)benzamide] results in increased expression of TBX2 mRNA (PMID 27188386)
- [NOG protein co-treated with Vorinostat co-treated with dorsomorphin co-treated with 4-(5-benzo(1,3)dioxol-5-yl-4-pyridin-2-yl-1H-imidazol-2-yl)benzamide] results in increased expression of TCERG1L mRNA (PMID 27188386)
- [NOG protein co-treated with Vorinostat co-treated with dorsomorphin co-treated with 4-(5-benzo(1,3)dioxol-5-yl-4-pyridin-2-yl-1H-imidazol-2-yl)benzamide] results in increased expression of TENT5C mRNA (PMID 27188386)
- [NOG protein co-treated with Vorinostat co-treated with dorsomorphin co-treated with 4-(5-benzo(1,3)dioxol-5-yl-4-pyridin-2-yl-1H-imidazol-2-yl)benzamide] results in increased expression of TES mRNA (PMID 27188386)
- [NOG protein co-treated with Vorinostat co-treated with dorsomorphin co-treated with 4-(5-benzo(1,3)dioxol-5-yl-4-pyridin-2-yl-1H-imidazol-2-yl)benzamide] results in increased expression of TEX9 mRNA (PMID 27188386)
- [NOG protein co-treated with Vorinostat co-treated with dorsomorphin co-treated with 4-(5-benzo(1,3)dioxol-5-yl-4-pyridin-2-yl-1H-imidazol-2-yl)benzamide] results in increased expression of TFAP2A-AS1 mRNA (PMID 27188386)
- [NOG protein co-treated with Vorinostat co-treated with dorsomorphin co-treated with 4-(5-benzo(1,3)dioxol-5-yl-4-pyridin-2-yl-1H-imidazol-2-yl)benzamide] results in increased expression of TFAP2A mRNA (PMID 27188386)
- [NOG protein co-treated with Vorinostat co-treated with dorsomorphin co-treated with 4-(5-benzo(1,3)dioxol-5-yl-4-pyridin-2-yl-1H-imidazol-2-yl)benzamide] results in increased expression of TFAP2B mRNA (PMID 27188386)
- [NOG protein co-treated with Vorinostat co-treated with dorsomorphin co-treated with 4-(5-benzo(1,3)dioxol-5-yl-4-pyridin-2-yl-1H-imidazol-2-yl)benzamide] results in increased expression of TFAP2C mRNA (PMID 27188386)
- [NOG protein co-treated with Vorinostat co-treated with dorsomorphin co-treated with 4-(5-benzo(1,3)dioxol-5-yl-4-pyridin-2-yl-1H-imidazol-2-yl)benzamide] results in increased expression of TFPI2 mRNA (PMID 27188386)
- [NOG protein co-treated with Vorinostat co-treated with dorsomorphin co-treated with 4-(5-benzo(1,3)dioxol-5-yl-4-pyridin-2-yl-1H-imidazol-2-yl)benzamide] results in increased expression of TFPI mRNA (PMID 27188386)
- [NOG protein co-treated with Vorinostat co-treated with dorsomorphin co-treated with 4-(5-benzo(1,3)dioxol-5-yl-4-pyridin-2-yl-1H-imidazol-2-yl)benzamide] results in increased expression of THEM4 mRNA (PMID 27188386)
- [NOG protein co-treated with Vorinostat co-treated with dorsomorphin co-treated with 4-(5-benzo(1,3)dioxol-5-yl-4-pyridin-2-yl-1H-imidazol-2-yl)benzamide] results in increased expression of TMC5 mRNA (PMID 27188386)
- [NOG protein co-treated with Vorinostat co-treated with dorsomorphin co-treated with 4-(5-benzo(1,3)dioxol-5-yl-4-pyridin-2-yl-1H-imidazol-2-yl)benzamide] results in increased expression of TMEFF2 mRNA (PMID 27188386)
- [NOG protein co-treated with Vorinostat co-treated with dorsomorphin co-treated with 4-(5-benzo(1,3)dioxol-5-yl-4-pyridin-2-yl-1H-imidazol-2-yl)benzamide] results in increased expression of TMEM144 mRNA (PMID 27188386)
- [NOG protein co-treated with Vorinostat co-treated with dorsomorphin co-treated with 4-(5-benzo(1,3)dioxol-5-yl-4-pyridin-2-yl-1H-imidazol-2-yl)benzamide] results in increased expression of TMEM64 mRNA (PMID 27188386)
- [NOG protein co-treated with Vorinostat co-treated with dorsomorphin co-treated with 4-(5-benzo(1,3)dioxol-5-yl-4-pyridin-2-yl-1H-imidazol-2-yl)benzamide] results in increased expression of TNFRSF11B mRNA (PMID 27188386)
- [NOG protein co-treated with Vorinostat co-treated with dorsomorphin co-treated with 4-(5-benzo(1,3)dioxol-5-yl-4-pyridin-2-yl-1H-imidazol-2-yl)benzamide] results in increased expression of TNFRSF12A mRNA (PMID 27188386)
- [NOG protein co-treated with Vorinostat co-treated with dorsomorphin co-treated with 4-(5-benzo(1,3)dioxol-5-yl-4-pyridin-2-yl-1H-imidazol-2-yl)benzamide] results in increased expression of TNFSF11 mRNA (PMID 27188386)
- [NOG protein co-treated with Vorinostat co-treated with dorsomorphin co-treated with 4-(5-benzo(1,3)dioxol-5-yl-4-pyridin-2-yl-1H-imidazol-2-yl)benzamide] results in increased expression of TNIK mRNA (PMID 27188386)
- [NOG protein co-treated with Vorinostat co-treated with dorsomorphin co-treated with 4-(5-benzo(1,3)dioxol-5-yl-4-pyridin-2-yl-1H-imidazol-2-yl)benzamide] results in increased expression of TNNC1 mRNA (PMID 27188386)
- [NOG protein co-treated with Vorinostat co-treated with dorsomorphin co-treated with 4-(5-benzo(1,3)dioxol-5-yl-4-pyridin-2-yl-1H-imidazol-2-yl)benzamide] results in increased expression of TNN mRNA (PMID 27188386)
- [NOG protein co-treated with Vorinostat co-treated with dorsomorphin co-treated with 4-(5-benzo(1,3)dioxol-5-yl-4-pyridin-2-yl-1H-imidazol-2-yl)benzamide] results in increased expression of TOX mRNA (PMID 27188386)
- [NOG protein co-treated with Vorinostat co-treated with dorsomorphin co-treated with 4-(5-benzo(1,3)dioxol-5-yl-4-pyridin-2-yl-1H-imidazol-2-yl)benzamide] results in increased expression of TPD52L1 mRNA (PMID 27188386)
- [NOG protein co-treated with Vorinostat co-treated with dorsomorphin co-treated with 4-(5-benzo(1,3)dioxol-5-yl-4-pyridin-2-yl-1H-imidazol-2-yl)benzamide] results in increased expression of TRABD2B mRNA (PMID 27188386)
- [NOG protein co-treated with Vorinostat co-treated with dorsomorphin co-treated with 4-(5-benzo(1,3)dioxol-5-yl-4-pyridin-2-yl-1H-imidazol-2-yl)benzamide] results in increased expression of TRIM14 mRNA (PMID 27188386)
- [NOG protein co-treated with Vorinostat co-treated with dorsomorphin co-treated with 4-(5-benzo(1,3)dioxol-5-yl-4-pyridin-2-yl-1H-imidazol-2-yl)benzamide] results in increased expression of TRIM2 mRNA (PMID 27188386)
- [NOG protein co-treated with Vorinostat co-treated with dorsomorphin co-treated with 4-(5-benzo(1,3)dioxol-5-yl-4-pyridin-2-yl-1H-imidazol-2-yl)benzamide] results in increased expression of TRIM38 mRNA (PMID 27188386)
- [NOG protein co-treated with Vorinostat co-treated with dorsomorphin co-treated with 4-(5-benzo(1,3)dioxol-5-yl-4-pyridin-2-yl-1H-imidazol-2-yl)benzamide] results in increased expression of TRIM9 mRNA (PMID 27188386)
- [NOG protein co-treated with Vorinostat co-treated with dorsomorphin co-treated with 4-(5-benzo(1,3)dioxol-5-yl-4-pyridin-2-yl-1H-imidazol-2-yl)benzamide] results in increased expression of TRNP1 mRNA (PMID 27188386)
- [NOG protein co-treated with Vorinostat co-treated with dorsomorphin co-treated with 4-(5-benzo(1,3)dioxol-5-yl-4-pyridin-2-yl-1H-imidazol-2-yl)benzamide] results in increased expression of TRPM3 mRNA (PMID 27188386)
- [NOG protein co-treated with Vorinostat co-treated with dorsomorphin co-treated with 4-(5-benzo(1,3)dioxol-5-yl-4-pyridin-2-yl-1H-imidazol-2-yl)benzamide] results in increased expression of TRPS1 mRNA (PMID 27188386)
- [NOG protein co-treated with Vorinostat co-treated with dorsomorphin co-treated with 4-(5-benzo(1,3)dioxol-5-yl-4-pyridin-2-yl-1H-imidazol-2-yl)benzamide] results in increased expression of TSHR mRNA (PMID 27188386)
- [NOG protein co-treated with Vorinostat co-treated with dorsomorphin co-treated with 4-(5-benzo(1,3)dioxol-5-yl-4-pyridin-2-yl-1H-imidazol-2-yl)benzamide] results in increased expression of TYRP1 mRNA (PMID 27188386)
- [NOG protein co-treated with Vorinostat co-treated with dorsomorphin co-treated with 4-(5-benzo(1,3)dioxol-5-yl-4-pyridin-2-yl-1H-imidazol-2-yl)benzamide] results in increased expression of UBASH3B mRNA (PMID 27188386)
- [NOG protein co-treated with Vorinostat co-treated with dorsomorphin co-treated with 4-(5-benzo(1,3)dioxol-5-yl-4-pyridin-2-yl-1H-imidazol-2-yl)benzamide] results in increased expression of UGT2B28 mRNA (PMID 27188386)
- [NOG protein co-treated with Vorinostat co-treated with dorsomorphin co-treated with 4-(5-benzo(1,3)dioxol-5-yl-4-pyridin-2-yl-1H-imidazol-2-yl)benzamide] results in increased expression of UGT8 mRNA (PMID 27188386)
- [NOG protein co-treated with Vorinostat co-treated with dorsomorphin co-treated with 4-(5-benzo(1,3)dioxol-5-yl-4-pyridin-2-yl-1H-imidazol-2-yl)benzamide] results in increased expression of UNC5C mRNA (PMID 27188386)
- [NOG protein co-treated with Vorinostat co-treated with dorsomorphin co-treated with 4-(5-benzo(1,3)dioxol-5-yl-4-pyridin-2-yl-1H-imidazol-2-yl)benzamide] results in increased expression of UNC80 mRNA (PMID 27188386)
- [NOG protein co-treated with Vorinostat co-treated with dorsomorphin co-treated with 4-(5-benzo(1,3)dioxol-5-yl-4-pyridin-2-yl-1H-imidazol-2-yl)benzamide] results in increased expression of USP28 mRNA (PMID 27188386)
- [NOG protein co-treated with Vorinostat co-treated with dorsomorphin co-treated with 4-(5-benzo(1,3)dioxol-5-yl-4-pyridin-2-yl-1H-imidazol-2-yl)benzamide] results in increased expression of USP43 mRNA (PMID 27188386)
- [NOG protein co-treated with Vorinostat co-treated with dorsomorphin co-treated with 4-(5-benzo(1,3)dioxol-5-yl-4-pyridin-2-yl-1H-imidazol-2-yl)benzamide] results in increased expression of VAMP8 mRNA (PMID 27188386)
- [NOG protein co-treated with Vorinostat co-treated with dorsomorphin co-treated with 4-(5-benzo(1,3)dioxol-5-yl-4-pyridin-2-yl-1H-imidazol-2-yl)benzamide] results in increased expression of VASH2 mRNA (PMID 27188386)
- [NOG protein co-treated with Vorinostat co-treated with dorsomorphin co-treated with 4-(5-benzo(1,3)dioxol-5-yl-4-pyridin-2-yl-1H-imidazol-2-yl)benzamide] results in increased expression of VAV3 mRNA (PMID 27188386)
- [NOG protein co-treated with Vorinostat co-treated with dorsomorphin co-treated with 4-(5-benzo(1,3)dioxol-5-yl-4-pyridin-2-yl-1H-imidazol-2-yl)benzamide] results in increased expression of VEGFC mRNA (PMID 27188386)
- [NOG protein co-treated with Vorinostat co-treated with dorsomorphin co-treated with 4-(5-benzo(1,3)dioxol-5-yl-4-pyridin-2-yl-1H-imidazol-2-yl)benzamide] results in increased expression of VGLL1 mRNA (PMID 27188386)
- [NOG protein co-treated with Vorinostat co-treated with dorsomorphin co-treated with 4-(5-benzo(1,3)dioxol-5-yl-4-pyridin-2-yl-1H-imidazol-2-yl)benzamide] results in increased expression of WDR72 mRNA (PMID 27188386)
- [NOG protein co-treated with Vorinostat co-treated with dorsomorphin co-treated with 4-(5-benzo(1,3)dioxol-5-yl-4-pyridin-2-yl-1H-imidazol-2-yl)benzamide] results in increased expression of WNT4 mRNA (PMID 27188386)
- [NOG protein co-treated with Vorinostat co-treated with dorsomorphin co-treated with 4-(5-benzo(1,3)dioxol-5-yl-4-pyridin-2-yl-1H-imidazol-2-yl)benzamide] results in increased expression of WWTR1 mRNA (PMID 27188386)
- [NOG protein co-treated with Vorinostat co-treated with dorsomorphin co-treated with 4-(5-benzo(1,3)dioxol-5-yl-4-pyridin-2-yl-1H-imidazol-2-yl)benzamide] results in increased expression of ZFP42 mRNA (PMID 27188386)
- [NOG protein co-treated with Vorinostat co-treated with dorsomorphin co-treated with 4-(5-benzo(1,3)dioxol-5-yl-4-pyridin-2-yl-1H-imidazol-2-yl)benzamide] results in increased expression of ZHX2 mRNA (PMID 27188386)
- [NOG protein co-treated with Vorinostat co-treated with dorsomorphin co-treated with 4-(5-benzo(1,3)dioxol-5-yl-4-pyridin-2-yl-1H-imidazol-2-yl)benzamide] results in increased expression of ZIC1 mRNA (PMID 27188386)
- [NOG protein co-treated with Vorinostat co-treated with dorsomorphin co-treated with 4-(5-benzo(1,3)dioxol-5-yl-4-pyridin-2-yl-1H-imidazol-2-yl)benzamide] results in increased expression of ZIC3 mRNA (PMID 27188386)
- [NOG protein co-treated with Vorinostat co-treated with dorsomorphin co-treated with 4-(5-benzo(1,3)dioxol-5-yl-4-pyridin-2-yl-1H-imidazol-2-yl)benzamide] results in increased expression of ZNF396 mRNA (PMID 27188386)
- [NOG protein co-treated with Vorinostat co-treated with dorsomorphin co-treated with 4-(5-benzo(1,3)dioxol-5-yl-4-pyridin-2-yl-1H-imidazol-2-yl)benzamide] results in increased expression of ZNF485 mRNA (PMID 27188386)
- [NOG protein co-treated with Vorinostat co-treated with dorsomorphin co-treated with 4-(5-benzo(1,3)dioxol-5-yl-4-pyridin-2-yl-1H-imidazol-2-yl)benzamide] results in increased expression of ZNF703 mRNA (PMID 27188386)
- [Chir 99021 co-treated with 4-(5-benzo(1,3)dioxol-5-yl-4-pyridin-2-yl-1H-imidazol-2-yl)benzamide co-treated with Tretinoin] results in increased expression of OLIG3 mRNA (PMID 31711903)
- [4-(5-benzo(1,3)dioxol-5-yl-4-pyridin-2-yl-1H-imidazol-2-yl)benzamide co-treated with LDN 193189] results in increased expression of OTX2 mRNA (PMID 32949729)
- Captan promotes the reaction [[4-(5-benzo(1,3)dioxol-5-yl-4-pyridin-2-yl-1H-imidazol-2-yl)benzamide co-treated with LDN 193189] results in increased expression of OTX2 mRNA] (PMID 32949729)
- Carbaryl inhibits the reaction [[4-(5-benzo(1,3)dioxol-5-yl-4-pyridin-2-yl-1H-imidazol-2-yl)benzamide co-treated with LDN 193189] results in increased expression of OTX2 mRNA] (PMID 32949729)
- decamethrin affects the reaction [[4-(5-benzo(1,3)dioxol-5-yl-4-pyridin-2-yl-1H-imidazol-2-yl)benzamide co-treated with LDN 193189] results in increased expression of OTX2 mRNA] (PMID 32949729)
- Dieldrin inhibits the reaction [[4-(5-benzo(1,3)dioxol-5-yl-4-pyridin-2-yl-1H-imidazol-2-yl)benzamide co-treated with LDN 193189] results in increased expression of OTX2 mRNA] (PMID 32949729)
- Diethylhexyl Phthalate promotes the reaction [[4-(5-benzo(1,3)dioxol-5-yl-4-pyridin-2-yl-1H-imidazol-2-yl)benzamide co-treated with LDN 193189] results in increased expression of OTX2 mRNA] (PMID 32949729)
- Hexachlorocyclohexane inhibits the reaction [[4-(5-benzo(1,3)dioxol-5-yl-4-pyridin-2-yl-1H-imidazol-2-yl)benzamide co-treated with LDN 193189] results in increased expression of OTX2 mRNA] (PMID 32949729)
- Hexachlorophene inhibits the reaction [[4-(5-benzo(1,3)dioxol-5-yl-4-pyridin-2-yl-1H-imidazol-2-yl)benzamide co-treated with LDN 193189] results in increased expression of OTX2 mRNA] (PMID 32949729)
- Rotenone affects the reaction [[4-(5-benzo(1,3)dioxol-5-yl-4-pyridin-2-yl-1H-imidazol-2-yl)benzamide co-treated with LDN 193189] results in increased expression of OTX2 mRNA] (PMID 32949729)
- Valproic Acid inhibits the reaction [[4-(5-benzo(1,3)dioxol-5-yl-4-pyridin-2-yl-1H-imidazol-2-yl)benzamide co-treated with LDN 193189] results in increased expression of OTX2 mRNA] (PMID 32949729)
- 4-(5-benzo(1,3)dioxol-5-yl-4-pyridin-2-yl-1H-imidazol-2-yl)benzamide inhibits the reaction [[Cadmium Chloride results in increased abundance of Cadmium] which results in increased cleavage of PARP1 protein] (PMID 30804470)
- [Chir 99021 co-treated with 4-(5-benzo(1,3)dioxol-5-yl-4-pyridin-2-yl-1H-imidazol-2-yl)benzamide co-treated with Tretinoin] results in increased expression of PAX3 mRNA (PMID 31711903)
- [Chir 99021 co-treated with 4-(5-benzo(1,3)dioxol-5-yl-4-pyridin-2-yl-1H-imidazol-2-yl)benzamide] results in increased expression of PAX3 mRNA (PMID 31711903)
- [4-(5-benzo(1,3)dioxol-5-yl-4-pyridin-2-yl-1H-imidazol-2-yl)benzamide co-treated with LDN 193189] results in increased expression of PAX6 mRNA (PMID 32733202, 32949729)
- [4-(5-benzo(1,3)dioxol-5-yl-4-pyridin-2-yl-1H-imidazol-2-yl)benzamide co-treated with Tretinoin] promotes the reaction [Chir 99021 results in increased expression of PAX6 mRNA] (PMID 31711903)
- Aldicarb inhibits the reaction [[4-(5-benzo(1,3)dioxol-5-yl-4-pyridin-2-yl-1H-imidazol-2-yl)benzamide co-treated with LDN 193189] results in increased expression of PAX6 mRNA] (PMID 32949729)
- Carbaryl inhibits the reaction [[4-(5-benzo(1,3)dioxol-5-yl-4-pyridin-2-yl-1H-imidazol-2-yl)benzamide co-treated with LDN 193189] results in increased expression of PAX6 mRNA] (PMID 32949729)
- Colchicine promotes the reaction [[4-(5-benzo(1,3)dioxol-5-yl-4-pyridin-2-yl-1H-imidazol-2-yl)benzamide co-treated with LDN 193189] results in increased expression of PAX6 mRNA] (PMID 32949729)
- DDT inhibits the reaction [[4-(5-benzo(1,3)dioxol-5-yl-4-pyridin-2-yl-1H-imidazol-2-yl)benzamide co-treated with LDN 193189] results in increased expression of PAX6 mRNA] (PMID 32949729)
- decamethrin inhibits the reaction [[4-(5-benzo(1,3)dioxol-5-yl-4-pyridin-2-yl-1H-imidazol-2-yl)benzamide co-treated with LDN 193189] results in increased expression of PAX6 mRNA] (PMID 32949729)
- Dieldrin inhibits the reaction [[4-(5-benzo(1,3)dioxol-5-yl-4-pyridin-2-yl-1H-imidazol-2-yl)benzamide co-treated with LDN 193189] results in increased expression of PAX6 mRNA] (PMID 32949729)
- Diethylhexyl Phthalate inhibits the reaction [[4-(5-benzo(1,3)dioxol-5-yl-4-pyridin-2-yl-1H-imidazol-2-yl)benzamide co-treated with LDN 193189] results in increased expression of PAX6 mRNA] (PMID 32949729)
- Heptachlor inhibits the reaction [[4-(5-benzo(1,3)dioxol-5-yl-4-pyridin-2-yl-1H-imidazol-2-yl)benzamide co-treated with LDN 193189] results in increased expression of PAX6 mRNA] (PMID 32949729)
- Hexachlorocyclohexane inhibits the reaction [[4-(5-benzo(1,3)dioxol-5-yl-4-pyridin-2-yl-1H-imidazol-2-yl)benzamide co-treated with LDN 193189] results in increased expression of PAX6 mRNA] (PMID 32949729)
- Hexachlorophene inhibits the reaction [[4-(5-benzo(1,3)dioxol-5-yl-4-pyridin-2-yl-1H-imidazol-2-yl)benzamide co-treated with LDN 193189] results in increased expression of PAX6 mRNA] (PMID 32949729)
- Rotenone inhibits the reaction [[4-(5-benzo(1,3)dioxol-5-yl-4-pyridin-2-yl-1H-imidazol-2-yl)benzamide co-treated with LDN 193189] results in increased expression of PAX6 mRNA] (PMID 32949729)
- 4-(5-benzo(1,3)dioxol-5-yl-4-pyridin-2-yl-1H-imidazol-2-yl)benzamide inhibits the reaction [TGFB1 protein results in increased expression of PDGFC mRNA] (PMID 25280005)
- 4-(5-benzo(1,3)dioxol-5-yl-4-pyridin-2-yl-1H-imidazol-2-yl)benzamide inhibits the reaction [TGFB1 protein results in decreased expression of PDGFD mRNA] (PMID 25280005)
- 4-(5-benzo(1,3)dioxol-5-yl-4-pyridin-2-yl-1H-imidazol-2-yl)benzamide inhibits the reaction [nickel monoxide analog results in increased phosphorylation of PIK3R1 protein] (PMID 33895847)
- [4-(5-benzo(1,3)dioxol-5-yl-4-pyridin-2-yl-1H-imidazol-2-yl)benzamide co-treated with LDN 193189] results in decreased expression of POU5F1 mRNA (PMID 32949729)
- Carbaryl promotes the reaction [[4-(5-benzo(1,3)dioxol-5-yl-4-pyridin-2-yl-1H-imidazol-2-yl)benzamide co-treated with LDN 193189] results in decreased expression of POU5F1 mRNA] (PMID 32949729)
- DDT inhibits the reaction [[4-(5-benzo(1,3)dioxol-5-yl-4-pyridin-2-yl-1H-imidazol-2-yl)benzamide co-treated with LDN 193189] results in decreased expression of POU5F1 mRNA] (PMID 32949729)
- Dieldrin promotes the reaction [[4-(5-benzo(1,3)dioxol-5-yl-4-pyridin-2-yl-1H-imidazol-2-yl)benzamide co-treated with LDN 193189] results in decreased expression of POU5F1 mRNA] (PMID 32949729)
- Diethylhexyl Phthalate inhibits the reaction [[4-(5-benzo(1,3)dioxol-5-yl-4-pyridin-2-yl-1H-imidazol-2-yl)benzamide co-treated with LDN 193189] results in decreased expression of POU5F1 mRNA] (PMID 32949729)
- Heptachlor inhibits the reaction [[4-(5-benzo(1,3)dioxol-5-yl-4-pyridin-2-yl-1H-imidazol-2-yl)benzamide co-treated with LDN 193189] results in decreased expression of POU5F1 mRNA] (PMID 32949729)
- Hexachlorophene inhibits the reaction [[4-(5-benzo(1,3)dioxol-5-yl-4-pyridin-2-yl-1H-imidazol-2-yl)benzamide co-treated with LDN 193189] results in decreased expression of POU5F1 mRNA] (PMID 32949729)
- Rotenone inhibits the reaction [[4-(5-benzo(1,3)dioxol-5-yl-4-pyridin-2-yl-1H-imidazol-2-yl)benzamide co-treated with LDN 193189] results in decreased expression of POU5F1 mRNA] (PMID 32949729)
- Valproic Acid inhibits the reaction [[4-(5-benzo(1,3)dioxol-5-yl-4-pyridin-2-yl-1H-imidazol-2-yl)benzamide co-treated with LDN 193189] results in decreased expression of POU5F1 mRNA] (PMID 32949729)
- 4-(5-benzo(1,3)dioxol-5-yl-4-pyridin-2-yl-1H-imidazol-2-yl)benzamide inhibits the reaction [Glucosamine analog results in increased phosphorylation of RUNX2 protein] (PMID 20458730)
- 4-(5-benzo(1,3)dioxol-5-yl-4-pyridin-2-yl-1H-imidazol-2-yl)benzamide inhibits the reaction [Busulfan results in increased expression of SERPINE1 mRNA] (PMID 22286157)
- 4-(5-benzo(1,3)dioxol-5-yl-4-pyridin-2-yl-1H-imidazol-2-yl)benzamide inhibits the reaction [TGFB1 protein results in increased expression of SERPINE1 mRNA] (PMID 22286157)
- 4-(5-benzo(1,3)dioxol-5-yl-4-pyridin-2-yl-1H-imidazol-2-yl)benzamide inhibits the reaction [Cadmium Chloride results in increased phosphorylation of SMAD2 protein] (PMID 38396353)
- 4-(5-benzo(1,3)dioxol-5-yl-4-pyridin-2-yl-1H-imidazol-2-yl)benzamide inhibits the reaction [Etoposide results in increased phosphorylation of SMAD2 protein] (PMID 22363485)
- 4-(5-benzo(1,3)dioxol-5-yl-4-pyridin-2-yl-1H-imidazol-2-yl)benzamide inhibits the reaction [Glucosamine analog results in increased phosphorylation of SMAD2 protein] (PMID 20458730)
- 4-(5-benzo(1,3)dioxol-5-yl-4-pyridin-2-yl-1H-imidazol-2-yl)benzamide inhibits the reaction [Melphalan results in increased phosphorylation of SMAD2 protein] (PMID 22363485)
- 4-(5-benzo(1,3)dioxol-5-yl-4-pyridin-2-yl-1H-imidazol-2-yl)benzamide inhibits the reaction [TGFB1 protein results in increased phosphorylation of SMAD2 protein] (PMID 31381904, 36430902)
- 4-(5-benzo(1,3)dioxol-5-yl-4-pyridin-2-yl-1H-imidazol-2-yl)benzamide inhibits the reaction [Thrombin results in increased phosphorylation of SMAD2 protein] (PMID 36430902)
- 4-(5-benzo(1,3)dioxol-5-yl-4-pyridin-2-yl-1H-imidazol-2-yl)benzamide inhibits the reaction [[Cadmium Chloride results in increased abundance of Cadmium] which results in increased phosphorylation of SMAD3 protein] (PMID 30804470)
- 4-(5-benzo(1,3)dioxol-5-yl-4-pyridin-2-yl-1H-imidazol-2-yl)benzamide inhibits the reaction [Cadmium Chloride results in increased phosphorylation of SMAD3 protein] (PMID 38396353)
- 4-(5-benzo(1,3)dioxol-5-yl-4-pyridin-2-yl-1H-imidazol-2-yl)benzamide inhibits the reaction [TGFB1 protein results in increased phosphorylation of SMAD3 protein] (PMID 28871336)
- 4-(5-benzo(1,3)dioxol-5-yl-4-pyridin-2-yl-1H-imidazol-2-yl)benzamide inhibits the reaction [Zoledronic Acid results in increased phosphorylation of SMAD3 protein] (PMID 28871336)
- 4-(5-benzo(1,3)dioxol-5-yl-4-pyridin-2-yl-1H-imidazol-2-yl)benzamide inhibits the reaction [[Aluminum Chloride results in increased abundance of Aluminum] which results in increased expression of SNAI1 protein] (PMID 32437896)
- 4-(5-benzo(1,3)dioxol-5-yl-4-pyridin-2-yl-1H-imidazol-2-yl)benzamide inhibits the reaction [propiconazole results in increased expression of SNAI1 protein] (PMID 34170130)
- 4-(5-benzo(1,3)dioxol-5-yl-4-pyridin-2-yl-1H-imidazol-2-yl)benzamide inhibits the reaction [TGFB1 protein results in increased expression of SNAI1 protein] (PMID 30609689)
- 4-(5-benzo(1,3)dioxol-5-yl-4-pyridin-2-yl-1H-imidazol-2-yl)benzamide inhibits the reaction [TGFB1 protein results in increased expression of SNAI2 protein] (PMID 30609689)
- [4-(5-benzo(1,3)dioxol-5-yl-4-pyridin-2-yl-1H-imidazol-2-yl)benzamide co-treated with Tretinoin] inhibits the reaction [Chir 99021 results in increased expression of SOX17 mRNA] (PMID 31711903)
- 4-(5-benzo(1,3)dioxol-5-yl-4-pyridin-2-yl-1H-imidazol-2-yl)benzamide inhibits the reaction [Chir 99021 results in increased expression of SOX17 mRNA] (PMID 31711903)
- [4-(5-benzo(1,3)dioxol-5-yl-4-pyridin-2-yl-1H-imidazol-2-yl)benzamide co-treated with Tretinoin] inhibits the reaction [Chir 99021 results in decreased expression of SOX2 mRNA] (PMID 31711903)
- 4-(5-benzo(1,3)dioxol-5-yl-4-pyridin-2-yl-1H-imidazol-2-yl)benzamide promotes the reaction [Chir 99021 results in increased expression of TBX6 mRNA] (PMID 31711903)
- Tretinoin inhibits the reaction [4-(5-benzo(1,3)dioxol-5-yl-4-pyridin-2-yl-1H-imidazol-2-yl)benzamide promotes the reaction [Chir 99021 results in increased expression of TBX6 mRNA]] (PMID 31711903)
- [Chir 99021 co-treated with 4-(5-benzo(1,3)dioxol-5-yl-4-pyridin-2-yl-1H-imidazol-2-yl)benzamide co-treated with Tretinoin] results in increased expression of TCF15 mRNA (PMID 31711903)
- [Chir 99021 co-treated with 4-(5-benzo(1,3)dioxol-5-yl-4-pyridin-2-yl-1H-imidazol-2-yl)benzamide] results in increased expression of TCF15 mRNA (PMID 31711903)
- 4-(5-benzo(1,3)dioxol-5-yl-4-pyridin-2-yl-1H-imidazol-2-yl)benzamide inhibits the reaction [Busulfan results in increased expression of TF mRNA] (PMID 22286157)
- 4-(5-benzo(1,3)dioxol-5-yl-4-pyridin-2-yl-1H-imidazol-2-yl)benzamide inhibits the reaction [TGFB1 protein results in increased expression of TF mRNA] (PMID 22286157)
- 4-(5-benzo(1,3)dioxol-5-yl-4-pyridin-2-yl-1H-imidazol-2-yl)benzamide inhibits the reaction [TGFB1 protein results in decreased expression of TJP1 protein] (PMID 30609689)
- 4-(5-benzo(1,3)dioxol-5-yl-4-pyridin-2-yl-1H-imidazol-2-yl)benzamide inhibits the reaction [TGFB1 protein results in increased expression of VIM protein] (PMID 30609689)
- 4-(5-benzo(1,3)dioxol-5-yl-4-pyridin-2-yl-1H-imidazol-2-yl)benzamide inhibits the reaction [Glucosamine analog results in increased expression of TGFBR1 protein] (PMID 20458730)
- [4-(5-benzo(1,3)dioxol-5-yl-4-pyridin-2-yl-1H-imidazol-2-yl)benzamide results in decreased activity of TGFBR1 protein] inhibits the reaction [Tobacco Smoke Pollution results in increased secretion of VEGFA protein] (PMID 23618901)
- [Chir 99021 co-treated with 4-(5-benzo(1,3)dioxol-5-yl-4-pyridin-2-yl-1H-imidazol-2-yl)benzamide] results in increased expression of UNCX mRNA (PMID 31711903)
- Tretinoin inhibits the reaction [[Chir 99021 co-treated with 4-(5-benzo(1,3)dioxol-5-yl-4-pyridin-2-yl-1H-imidazol-2-yl)benzamide] results in increased expression of UNCX mRNA] (PMID 31711903)
- 4-(5-benzo(1,3)dioxol-5-yl-4-pyridin-2-yl-1H-imidazol-2-yl)benzamide inhibits the reaction [[Aluminum Chloride results in increased abundance of Aluminum] which results in increased expression of VEGFA protein] (PMID 32437896)
- 4-(5-benzo(1,3)dioxol-5-yl-4-pyridin-2-yl-1H-imidazol-2-yl)benzamide promotes the reaction [PD 173074 inhibits the reaction [Sodium Chloride results in increased expression of VEGFA mRNA]] (PMID 26800359)
- 4-(5-benzo(1,3)dioxol-5-yl-4-pyridin-2-yl-1H-imidazol-2-yl)benzamide inhibits the reaction [[Aluminum Chloride results in increased abundance of Aluminum] which results in increased expression of VIM protein] (PMID 32437896)
- 4-(5-benzo(1,3)dioxol-5-yl-4-pyridin-2-yl-1H-imidazol-2-yl)benzamide inhibits the reaction [nickel monoxide results in increased expression of VIM protein] (PMID 33547861)
- 4-(5-benzo(1,3)dioxol-5-yl-4-pyridin-2-yl-1H-imidazol-2-yl)benzamide inhibits the reaction [propiconazole results in increased expression of VIM protein] (PMID 34170130)
- 4-(5-benzo(1,3)dioxol-5-yl-4-pyridin-2-yl-1H-imidazol-2-yl)benzamide promotes the reaction [Chir 99021 results in increased expression of WNT3A mRNA] (PMID 31711903)
- [Chir 99021 co-treated with 4-(5-benzo(1,3)dioxol-5-yl-4-pyridin-2-yl-1H-imidazol-2-yl)benzamide co-treated with Tretinoin] results in increased expression of WNT3A mRNA (PMID 31711903)
- [Chir 99021 co-treated with 4-(5-benzo(1,3)dioxol-5-yl-4-pyridin-2-yl-1H-imidazol-2-yl)benzamide co-treated with Tretinoin] results in increased expression of WNT5A mRNA (PMID 31711903)
- [Chir 99021 co-treated with 4-(5-benzo(1,3)dioxol-5-yl-4-pyridin-2-yl-1H-imidazol-2-yl)benzamide] results in increased expression of WNT5A mRNA (PMID 31711903)

Effects on cell and tissue processes:
- 4-(5-benzo(1,3)dioxol-5-yl-4-pyridin-2-yl-1H-imidazol-2-yl)benzamide inhibits the reaction [Tobacco Smoke Pollution results in increased activation of protein kinase B activity], in Pleura, Epithelial Cells, Cell Line (PMID 30572104)
- 4-(5-benzo(1,3)dioxol-5-yl-4-pyridin-2-yl-1H-imidazol-2-yl)benzamide inhibits the reaction [[Cadmium Chloride results in increased abundance of Cadmium] which results in increased apoptotic process], in Kidney Tubules, Proximal, Cell Line, Transformed (PMID 30804470)
- 4-(5-benzo(1,3)dioxol-5-yl-4-pyridin-2-yl-1H-imidazol-2-yl)benzamide inhibits the reaction [erastin results in increased apoptotic process], in Kidney Tubules, Proximal, Cell Line, Transformed (PMID 30804470)
- 4-(5-benzo(1,3)dioxol-5-yl-4-pyridin-2-yl-1H-imidazol-2-yl)benzamide inhibits the reaction [TGFB1 protein inhibits the reaction [Sirolimus results in increased apoptotic process]], in Mammary Glands, Human, Cell Line, Tumor (PMID 17700525)
- 4-(5-benzo(1,3)dioxol-5-yl-4-pyridin-2-yl-1H-imidazol-2-yl)benzamide inhibits the reaction [[Aluminum Chloride results in increased abundance of Aluminum] which results in increased cell chemotaxis], in HT29 Cells (PMID 32437896)
- [Chir 99021 co-treated with 4-(5-benzo(1,3)dioxol-5-yl-4-pyridin-2-yl-1H-imidazol-2-yl)benzamide] affects cell differentiation, in Embryo, Mammalian, Stem Cells (PMID 31711903)
- [[Chir 99021 co-treated with 4-(5-benzo(1,3)dioxol-5-yl-4-pyridin-2-yl-1H-imidazol-2-yl)benzamide] affects cell differentiation] which results in increased paraxial mesoderm development, in Embryo, Mammalian, Stem Cells (PMID 31711903)
